Functional roles, each with the reactions it catalyses.

C4-dicarboxylate transporter DcuC (TC 2.A.61.1.1)
  H+ [outside] + Fumarate [outside] <=> H+ [inside] + Fumarate [inside] (rxn05561)
  Succinate [outside] + H+ [outside] <=> Succinate [inside] + H+ [inside] (rxn05654)
Citrate lyase alpha chain (EC 4.1.3.6)
  Citrate <=> Acetate + Oxaloacetate (rxn00265)
Citrate lyase beta chain (EC 4.1.3.6)
  Citrate <=> Acetate + Oxaloacetate (rxn00265)
Citrate lyase gamma chain, acyl carrier protein (EC 4.1.3.6)
  Citrate <=> Acetate + Oxaloacetate (rxn00265)
Ca(2+) Citrate symporter (TC 2.A.11.1.2)
  Ca2+ [outside] + H+ [outside] + Citrate [outside] <=> Ca2+ [inside] + H+ [inside] + Citrate [inside] (rxn05213)
Mg(2+) Citrate transporter (TC 2.A.11.1.1)
  H+ [outside] + Citrate [outside] + Mg [outside] <=> H+ [inside] + Citrate [inside] + Mg [inside] (rxn05214)
  H+ [outside] + Mg [outside] + Isocitrate [outside] <=> H+ [inside] + Mg [inside] + Isocitrate [inside] (rxn05589)
Citrate Succinate antiporter (TC 2.A.47.3.2)
  Succinate [inside] + Citrate [outside] <=> Succinate [outside] + Citrate [inside] (rxn10150)

The SEED subsystem above is Citrate Metabolism, Transport, and Regulation.
Class: Carbohydrates > Organic acids